Metabolic pathways involved in the biosynthesis of omega‐6 (ω‐6) and omega‐3 (ω‐3) polyunsaturated fatty acids (PUFAs) in microalgae
Synthetic Biology and Metabolic Engineering of Microalgae for Sustainable Lipid and Terpenoid Production: An Updated Perspective. Ty Shitanaka, et al. Plant Biotechnol J. 2026 Mar;24(3). PMC12946468, F2

Metabolic pathways involved in the biosynthesis of omega‐6 (ω‐6) and omega‐3 (ω‐3) polyunsaturated fatty acids (PUFAs) in microalgae. The biosynthesis begins in the plastid, where acetyl‐CoA is converted into malonyl‐CoA by acetyl‐CoA carboxylase (ACC), leading to the production of saturated fatty acids such as palmitic acid (PA, C16:0) and stearic acid (SA, C18:0) through fatty acid synthesis (FAS). These fatty acids are then transported to the ER for further modifications, including desaturation and elongation. In the ER, desaturation and elongation enzymes catalyse the conversion of precursor fatty acids into bioactive long‐chain polyunsaturated fatty acids (LC‐PUFAs). The ω‐6 pathway, indicated in red, starts with linoleic acid (LA, 18:2), which undergoes a series of desaturation and elongation reactions to ultimately produce arachidonic acid (ARA, 20:4). The ω‐3 pathway, also in red, begins with α‐linolenic acid (ALA, 18:3), which follows a similar set of reactions leading to the synthesis of eicosapentaenoic acid (EPA, 20:5) and docosahexaenoic acid (DHA, 22:6). Several key enzymes facilitate these conversions. Δ6 desaturase (Δ6 FAD) introduces a double bond, converting LA to γ‐linolenic acid (GLA) and ALA to stearidonic acid (SDA). Δ5 desaturase (Δ5 FAD) further processes dihomo‐γ‐linolenic acid (DGLA) to ARA and eicosatetraenoic acid (ETA) to EPA. Elongases (EL) extend the carbon chain length of fatty acids, while Δ4 desaturase (Δ4 FAD) catalyses the final conversion of docosapentaenoic acid (DPA) to DHA. The final products of the ω‐6 pathway include ARA, an essential precursor for eicosanoids, while the ω‐3 pathway leads to the production of EPA and DHA
